PCDHGA6
Organism: Homo sapiens
Protein name: Protocadherin gamma-A6

Ligands in cell-cell communication lists:
1. PCDHGA6 (Protocadherin gamma-A6): listed by CellChatDB v2, ConnectomeDB2025; PCDH signalling; cell-cell contact; inferred from the human pair; PMID 35253643, 32694982, 25171406
2. PCDHA10 (Protocadherin alpha-10): listed by NicheNet v2
3. PCDHA2 (Protocadherin alpha-2): listed by NicheNet v2